2,3-Diphosphoglycerate
Rattus norvegicus, Comparative Toxicogenomics Database, MeSH D019794

Effects on cell and tissue processes:
- [Benzo(a)pyrene affects carboxylic acid metabolic process] which results in decreased abundance of 2,3-Diphosphoglycerate, in Lung (PMID 36736873)
